tRNA:m4X modification enzyme
KEGG ortholog K15446
Symbol: TRM13, CCDC76
EC: 2.1.1.225

## Functional classification
- KEGG Orthology (KO) > Brite Hierarchies > Protein families: genetic information processing > Transfer RNA biogenesis
- Enzymes > 2. Transferases > 2.1  Transferring one-carbon groups > 2.1.1  Methyltransferases > 2.1.1.225  tRNA:m4X modification enzyme
- Transfer RNA biogenesis > Eukaryotic type > tRNA modification factors > Methyltransferases

## Genes in model organisms
- Homo sapiens (human): TRMT13
- Mus musculus (house mouse): Trmt13
- Drosophila melanogaster (fruit fly): CG18048
- Caenorhabditis elegans (nematode): Y49A3A.3
- Saccharomyces cerevisiae (budding yeast): TRM13
- Arabidopsis thaliana (thale cress): AT4G01880
- Rattus norvegicus (rat): Trmt13
- Danio rerio (zebrafish): trmt13
- Schizosaccharomyces pombe (fission yeast): trm13
- Oryza sativa japonica (Japanese rice): 9267457

## Cross-references
- GO: 0008175

## References
- Andreeva A and Tidow H. A novel CHHC Zn-finger domain found in spliceosomal proteins and tRNA modifying enzymes. Bioinformatics 24:2277-80 (2008) PMID:18703587
- Wilkinson ML et al. The 2'-O-methyltransferase responsible for modification of yeast tRNA at position 4. RNA 13:404-13 (2007) PMID:17242307
